Automatic matches of the figure's words to Homo sapiens gene names (unchecked): CDC42, ST20, MAG, ROM1, CIB2, CIB1, TEC, KL

Caption: Illustrate the KEGG map of the MAPK signaling pathway in Saccharomyces cerevisiae as depicted by Kanehisa and Goto (2000). The map highlights the positions and targets of key phosphatases (ptc1, ptp2, ptp3, msg5, mih1, sdp1) within the mapk cascades, illustrating their roles in regulating hog1, fus3, and slt2 mapks and maintaining signaling fidelity
Paper: Frontiers in fungal phosphatases: molecular diversity, regulatory mechanisms, analytical methodologies, ecological significance, and prospects for sustainable utilization. Samiyah Saeed Al-Zahrani, et al. Front Bioeng Biotechnol. 2026 Feb 20;14(NA). PMC12963243, F5
Pathway figure: Illustrate the KEGG map of the MAPK signaling pathway in Saccharomyces cerevisiae as depicted by Kanehisa and Goto (2000)
